Pathway: coenzyme F420 biosynthesis
Organism: Rhodococcus erythropolis (strain PR4 / NBRC 100887)

Class: Cofactor biosynthesis

Member: Phosphoenolpyruvate guanylyltransferase, gene fbiD (RER_24130), UniProt C0ZXN6, EC 2.7.7.105
  phosphoenolpyruvate + GTP + H(+) = enolpyruvoyl-2-diphospho-5'-guanosine + diphosphate [RHEA:30519]
  Evidence for the pathway: by sequence model
